EC 1.8.1.9: thioredoxin-disulfide reductase (BRENDA) (part 22 of 22)

Names used (continued):
- TrxR1; Homo sapiens, Escherichia coli, Rattus norvegicus, Bos taurus, Mus musculus, Apis cerana cerana, Saccharomyces cerevisiae, Chironomus riparius, Leptospira biflexa serovar Patoc [Nalvarte 2004, Rundlof 2004, Xia 2003, Cassidy 2006, Urig 2006, Fang 2005, Omata 2006, Crosley 2007, Sohn 2007, Kabuyama 2008, Watson 2008, Selenius 2008, Rundloef 2007, Dammeyer 2008, Mura 2007, Anestal 2008, Zhang 2008b, Du 2009, Volonte 2009, Rengby 2009, Eriksson 2009, Cheng 2009, Singh 2008, Tibodeau 2009, Liu 2009]
- TrxR1; further papers [Yang 2010a, Prast-Nielsen 2010, Lo 2009, Oliveira 2010, Nair 2012, Rackham 2011, Qin 2015, Sasoni 2016, Cao 2020]
- TrxR1 (isoform); Rattus norvegicus, Homo sapiens, Haemonchus contortus [Sorrentino 2011, Vergara 2010, Hudson 2010]
- TrxR2; Homo sapiens, Rattus norvegicus, Mus musculus [Nalvarte 2004, Fang 2005, Rackham 2011, Kameritsch 2021]
- TrxR2 (also called TR3 or TRbeta); Rattus norvegicus [Rigobello 2010]
- TrxR2 (also known as TR3 and TxnRd2); Mus musculus [Biterova 2005]
- TrxR2 (isoform); Rattus norvegicus, Homo sapiens, Haemonchus contortus [Sorrentino 2011, Vergara 2010, Hudson 2010]
- TrxR3; Haemonchus contortus [Lu 2013]
- TrxRB3; Saccharolobus solfataricus [Ruggiero 2009]
- TRXRD; Homo sapiens [Matsuzaka 2005]
- TrxRh1; Trichomonas vaginalis [Mentel 2008]
- TrxRh2; Trichomonas vaginalis [Mentel 2008]
- TrxT; Plasmodium falciparum [Krnajski 2000]
- Txnrd1; Mus musculus, Homo sapiens [Kiermayer 2007, Bondareva 2007, Soerensen 2008, Javvadi 2010, Wang 2013]
- Txnrd1 (isoform); Mus musculus, Rattus norvegicus [Conrad 2009, Arner 2009, Mandal 2010]
- Txnrd1 (isozyme); Homo sapiens [Arner 2009]
- TXNRD1-v3 (splice variant); Homo sapiens [Damdimopoulou 2009]
- Txnrd2; Mus musculus, Homo sapiens [Geisberger 2007, Kiermayer 2007, Soerensen 2008, Ren 2018]
- Txnrd2 (isoform); Mus musculus, Rattus norvegicus [Conrad 2009, Arner 2009, Mandal 2010]
- Txnrd2 (isozyme); Homo sapiens [Arner 2009]
- TXNRD3; Homo sapiens [Ren 2018]
- TXNRD3 (isozyme); Homo sapiens [Arner 2009]
- TxrR-1; Rattus norvegicus [Inarrea 2007]
- YpdA; Staphylococcus aureus [Mikheyeva 2019]

Organism:
- strain PCC 6803; Synechocystis sp. [Hishiya 2008]

References:
[Krnajski 2000] Krnajski, Z.; Gilberger, T.W.; Walter, R.D.; Muller, S. Intersubunit interactions in Plasmodium falciparum thioredoxin reductase (2000), J. Biol. Chem., 275, 40874-40878.
[Nalvarte 2004] Nalvarte, I.; Damdimopoulos, A.E.; Spyrou, G. Human mitochondrial thioredoxin reductase reduces cytochrome c and confers resistance to complex III inhibition (2004), Free Radic. Biol. Med., 36, 1270-1278.
[Rundlof 2004] Rundlof, A.K.; Janard, M.; Miranda-Vizuete, A.; Arner, E.S.J. Evidence for intriguingly complex transcription of human thioredoxin reductase 1 (2004), Free Radic. Biol. Med., 36, 641-656.
[Xia 2003] Xia, L.; Nordman, T.; Olsson, J.M.; Damdimopoulos, A.; Bjorkhem-Bergman, L.; Nalvarte, I.; Eriksson, L.C.; Arner, E.S.; Spyrou, G.; Bjornstedt, M. The mammalian cytosolic selenoenzyme thioredoxin reductase reduces ubiquinone. A novel mechanism for defense against oxidative stress (2003), J. Biol. Chem., 278, 2141-2146.
[Cassidy 2006] Cassidy, P.B.; Edes, K.; Nelson, C.C.; Parsawar, K.; Fitzpatrick, F.A.; Moos, P.J. Thioredoxin reductase is required for the inactivation of tumor suppressor p53 and for apoptosis induced by endogenous electrophiles (2006), Carcinogenesis, 27, 2538-2549.
[Urig 2006] Urig, S.; Lieske, J.; Fritz-Wolf, K.; Irmler, A.; Becker, K. Truncated mutants of human thioredoxin reductase 1 do not exhibit glutathione reductase activity (2006), FEBS Lett., 580, 3595-3600.
[Fang 2005] Fang, J.; Lu, J.; Holmgren, A. Thioredoxin reductase is irreversibly modified by curcumin: a novel molecular mechanism for its anticancer activity (2005), J. Biol. Chem., 280, 25284-25290.
[Matsuzaka 2005] Matsuzaka, Y.; Okamoto, K.; Mabuchi, T.; Iizuka, M.; Ozawa, A.; Oka, A.; Tamiya, G.; Kulski, J.K.; Inoko, H. Identification and characterization of novel variants of the thioredoxin reductase 3 new transcript 1 TXNRD3NT1 (2005), Mamm. Genome, 16, 41-49.
[Biterova 2005] Biterova, E.I.; Turanov, A.A.; Gladyshev, V.N.; Barycki, J.J. Crystal structures of oxidized and reduced mitochondrial thioredoxin reductase provide molecular details of the reaction mechanism (2005), Proc. Natl. Acad. Sci. USA, 102, 15018-15023.
[Omata 2006] Omata, Y.; Folan, M.; Shaw, M.; Messer, R.L.; Lockwood, P.E.; Hobbs, D.; Bouillaguet, S.; Sano, H.; Lewis, J.B.; Wataha, J.C. Sublethal concentrations of diverse gold compounds inhibit mammalian cytosolic thioredoxin reductase (TrxR1) (2006), Toxicol. In Vitro, 20, 882-890.
[Crosley 2007] Crosley, L.K.; Meplan, C.; Nicol, F.; Rundloef, A.K.; Arner, E.S.; Hesketh, J.E.; Arthur, J.R. Differential regulation of expression of cytosolic and mitochondrial thioredoxin reductase in rat liver and kidney (2007), Arch. Biochem. Biophys., 459, 178-188.
[Sohn 2007] Sohn, K.C.; Jang, S.; Choi, D.K.; Lee, Y.S.; Yoon, T.J.; Jeon, E.K.; Kim, K.H.; Seo, Y.J.; Lee, J.H.; Park, J.K.; Kim, C.D. Effect of thioredoxin reductase 1 on glucocorticoid receptor activity in human outer root sheath cells (2007), Biochem. Biophys. Res. Commun., 356, 810-815.
[Kabuyama 2008] Kabuyama, Y.; Kitamura, T.; Yamaki, J.; Homma, M.K.; Kikuchi, S.; Homma, Y. Involvement of thioredoxin reductase 1 in the regulation of redox balance and viability of rheumatoid synovial cells (2008), Biochem. Biophys. Res. Commun., 367, 491-496.
[Watson 2008] Watson, W.H.; Heilman, J.M.; Hughes, L.L.; Spielberger, J.C. Thioredoxin reductase-1 knock down does not result in thioredoxin-1 oxidation (2008), Biochem. Biophys. Res. Commun., 368, 832-836.
[Inarrea 2007] Inarrea, P.; Moini, H.; Han, D.; Rettori, D.; Aguilo, I.; Alava, M.A.; Iturralde, M.; Cadenas, E. Mitochondrial respiratory chain and thioredoxin reductase regulate intermembrane Cu,Zn-superoxide dismutase activity: implications for mitochondrial energy metabolism and apoptosis (2007), Biochem. J., 405, 173-179.
[Selenius 2008] Selenius, M.; Fernandes, A.P.; Brodin, O.; Bjoernstedt, M.; Rundloef, A.K. Treatment of lung cancer cells with cytotoxic levels of sodium selenite: effects on the thioredoxin system (2008), Biochem. Pharmacol., 75, 2092-2099.
[Geisberger 2007] Geisberger, R.; Kiermayer, C.; Hoemig, C.; Conrad, M.; Schmidt, J.; Zimber-Strobl, U.; Brielmeier, M. B- and T-cell-specific inactivation of thioredoxin reductase 2 does not impair lymphocyte development and maintenance (2007), Biol. Chem., 388, 1083-1090.
[Kiermayer 2007] Kiermayer, C.; Michalke, B.; Schmidt, J.; Brielmeier, M. Effect of selenium on thioredoxin reductase activity in Txnrd1 or Txnrd2 hemizygous mice (2007), Biol. Chem., 388, 1091-1097.
[Rundloef 2007] Rundloef, A.; Fernandes, A.P.; Selenius, M.; Babic, M.; Shariatgorji, M.; Nilsonne, G.; Ilag, L.L.; Dobra, K.; Bjoernstedt, M. Quantification of alternative mRNA species and identification of thioredoxin reductase 1 isoforms in human tumor cells (2007), Differentiation, 75, 123-132.
[Mentel 2008] Mentel, M.; Zimorski, V.; Haferkamp, P.; Martin, W.; Henze, K. Protein import into hydrogenosomes of Trichomonas vaginalis involves both N-terminal and internal targeting signals - a case study of thioredoxin reductases (2008), Eukaryot. Cell, 7, 1750-1757.
[Bondareva 2007] Bondareva, A.A.; Capecchi, M.R.; Iverson, S.V.; Li, Y.; Lopez, N.I.; Lucas, O.; Merrill, G.F.; Prigge, J.R.; Siders, A.M.; Wakamiya, M.; Wallin, S.L.; Schmidt, E.E. Effects of thioredoxin reductase-1 deletion on embryogenesis and transcriptome (2007), Free Radic. Biol. Med., 43, 911-923.
[Dammeyer 2008] Dammeyer, P.; Damdimopoulos, A.E.; Nordman, T.; Jimenez, A.; Miranda-Vizuete, A.; Arner, E.S. Induction of cell membrane protrusions by the N-terminal glutaredoxin domain of a rare splice variant of human thioredoxin reductase 1 (2008), J. Biol. Chem., 283, 2814-2821.
[Mura 2007] Mura, P.; Camalli, M.; Bindoli, A.; Sorrentino, F.; Casini, A.; Gabbiani, C.; Corsini, M.; Zanello, P.; Rigobello, M.P.; Messori, L. Activity of rat cytosolic thioredoxin reductase is strongly decreased by trans-[bis(2-amino-5-methylthiazole)tetrachlororuthenate(III)]: first report of relevant thioredoxin reductase inhibition for a ruthenium compound (2007), J. Med. Chem., 50, 5871-5874.
[Hishiya 2008] Hishiya, S.; Hatakeyama, W.; Mizota, Y.; Hosoya-Matsuda, N.; Motohashi, K.; Ikeuchi, M.; Hisabori, T. Binary reducing equivalent pathways using NADPH-thioredoxin reductase and ferredoxin-thioredoxin reductase in the cyanobacterium Synechocystis sp. strain PCC 6803 (2008), Plant Cell Physiol., 49, 11-18.
[Soerensen 2008] Soerensen, J.; Jakupoglu, C.; Beck, H.; Foerster, H.; Schmidt, J.; Schmahl, W.; Schweizer, U.; Conrad, M.; Brielmeier, M. The role of thioredoxin reductases in brain development (2008), PLoS ONE, 3, e1813.
[Anestal 2008] Anestal, K.; Prast-Nielsen, S.; Cenas, N.; Arner, E.S. Cell death by SecTRAPs: thioredoxin reductase as a prooxidant killer of cells (2008), PLoS ONE, 3, e1846.
[Zhang 2008b] Zhang, J.; Wang, H.; Peng, D.; Taylor, E.W. Further insight into the impact of sodium selenite on selenoenzymes: high-dose selenite enhances hepatic thioredoxin reductase 1 activity as a consequence of liver injury (2008), Toxicol. Lett., 176, 223-229.
[Conrad 2009] Conrad, M. Transgenic mouse models for the vital selenoenzymes cytosolic thioredoxin reductase, mitochondrial thioredoxin reductase and glutathione peroxidase 4 (2009), Biochim. Biophys. Acta, 1790, 1575-1585.
[Arner 2009] Arner, E.S. Focus on mammalian thioredoxin reductases--important selenoproteins with versatile functions (2009), Biochim. Biophys. Acta, 1790, 495-526.
[Ruggiero 2009] Ruggiero, A.; Masullo, M.; Ruocco, M.R.; Grimaldi, P.; Lanzotti, M.A.; Arcari, P.; Zagari, A.; Vitagliano, L. Structure and stability of a thioredoxin reductase from Sulfolobus solfataricus: a thermostable protein with two functions (2009), Biochim. Biophys. Acta, 1794, 554-562.
[Du 2009] Du, Y.; Wu, Y.; Cao, X.; Cui, W.; Zhang, H.; Tian, W.; Ji, M.; Holmgren, A.; Zhong, L. Inhibition of mammalian thioredoxin reductase by black tea and its constituents: implications for anticancer actions (2009), Biochimie, 91, 434-444.
[Volonte 2009] Volonte, D.; Galbiati, F. Inhibition of thioredoxin reductase 1 by caveolin 1 promotes stress-induced premature senescence (2009), EMBO Rep., 10, 1334-1340.
[Rengby 2009] Rengby, O.; Cheng, Q.; Vahter, M.; Joernvall, H.; Arner, E.S. Highly active dimeric and low-activity tetrameric forms of selenium-containing rat thioredoxin reductase 1 (2009), Free Radic. Biol. Med., 46, 893-904.
[Eriksson 2009] Eriksson, S.E.; Prast-Nielsen, S.; Flaberg, E.; Szekely, L.; Arner, E.S. High levels of thioredoxin reductase 1 modulate drug-specific cytotoxic efficacy (2009), Free Radic. Biol. Med., 47, 1661-1671.
[Cheng 2009] Cheng, Q.; Sandalova, T.; Lindqvist, Y.; Arner, E.S. Crystal structure and catalysis of the selenoprotein thioredoxin reductase 1 (2009), J. Biol. Chem., 284, 3998-4008.
[Singh 2008] Singh, S.S.; Li, Y.; Ford, O.H.; Wrzosek, C.S.; Mehedint, D.C.; Titus, M.A.; Mohler, J.L. Thioredoxin reductase 1 expression and castration-recurrent growth of prostate cancer (2008), Transl. Oncol., 1, 153-157.
[Tibodeau 2009] Tibodeau, J.; Benson, L.; Isham, C.; Owen, W.; Bible, K. The anticancer agent chaetocin is a competitive substrate and inhibitor of thioredoxin reductase (2009), Antioxid. Redox Signal., 11, 1097-1106.
[Liu 2009] Liu, Z.B.; Shen, X. Thioredoxin reductase 1 upregulates MCP-1 release in human endothelial cells (2009), Biochem. Biophys. Res. Commun., 386, 703-708.
[Damdimopoulou 2009] Damdimopoulou, P.E.; Miranda-Vizuete, A.; Arner, E.S.; Gustafsson, J.A.; Damdimopoulos, A.E. The human thioredoxin reductase-1 splice variant TXNRD1_v3 is an atypical inducer of cytoplasmic filaments and cell membrane filopodia (2009), Biochim. Biophys. Acta, 1793, 1588-1596.
[Sorrentino 2011] Sorrentino, F.; Karioti, A.; Gratteri, P.; Rigobello, M.P.; Scutari, G.; Messori, L.; Bindoli, A.; Chioccioli, M.; Gabbiani, C.; Bergonzi, M.C.; Bilia, A.R. Hypericins and thioredoxin reductase: Biochemical and docking studies disclose the molecular basis for effective inhibition by naphthodianthrones (2011), Bioorg. Med. Chem., 19, 631-641.
[Javvadi 2010] Javvadi, P.; Hertan, L.; Kosoff, R.; Datta, T.; Kolev, J.; Mick, R.; Tuttle, S.W.; Koumenis, C. Thioredoxin reductase-1 mediates curcumin-induced radiosensitization of squamous carcinoma cells (2010), Cancer Res., 70, 1941-1950.
[Vergara 2010] Vergara, E.; Casini, A.; Sorrentino, F.; Zava, O.; Cerrada, E.; Rigobello, M.P.; Bindoli, A.; Laguna, M.; Dyson, P.J. Anticancer therapeutics that target selenoenzymes: synthesis, characterization, in vitro cytotoxicity, and thioredoxin reductase inhibition of a series of gold(I) complexes containing hydrophilic phosphine ligands (2010), ChemMedChem, 5, 96-102.
[Yang 2010a] Yang, H.; Kang, M.; Guo, X.; Xu, B. Cloning, structural features, and expression analysis of the gene encoding thioredoxin reductase 1 from Apis cerana cerana (2010), Comp. Biochem. Physiol. B, 156, 229-236.
[Prast-Nielsen 2010] Prast-Nielsen, S.; Cebula, M.; Pader, I.; Arner, E.S. Noble metal targeting of thioredoxin reductase--covalent complexes with thioredoxin and thioredoxin-related protein of 14 kDa triggered by cisplatin (2010), Free Radic. Biol. Med., 49, 1765-1778.
[Mandal 2010] Mandal, P.K.; Seiler, A.; Perisic, T.; Koelle, P.; Banjac Canak, A.; Foerster, H.; Weiss, N.; Kremmer, E.; Lieberman, M.W.; Bannai, S.; Kuhlencordt, P.; Sato, H.; Bornkamm, G.W.; Conrad, M. System x(c)- and thioredoxin reductase 1 cooperatively rescue glutathione deficiency (2010), J. Biol. Chem., 285, 22244-22253.
[Lo 2009] Lo, Y.C.; Ko, T.P.; Su, W.C.; Su, T.L.; Wang, A.H. Terpyridine-platinum(II) complexes are effective inhibitors of mammalian topoisomerases and human thioredoxin reductase 1 (2009), J. Inorg. Biochem., 103, 1082-1092.
[Rigobello 2010] Rigobello, M.P.; Bindoli, A. Mitochondrial thioredoxin reductase purification, inhibitor studies, and role in cell signaling (2010), Methods Enzymol., 474, 109-122.
[Hudson 2010] Hudson, A.L.; Sotirchos, I.M.; Davey, M.W. Substrate specificity of the mitochondrial thioredoxin reductase of the parasitic nematode Haemonchus contortus (2010), Parasitol. Res., 107, 487-493.
[Oliveira 2010] Oliveira, M.A.; Discola, K.F.; Alves, S.V.; Medrano, F.J.; Guimaraes, B.G.; Netto, L.E. Insights into the specificity of thioredoxin reductase-thioredoxin interactions. A structural and functional investigation of the yeast thioredoxin system (2010), Biochemistry, 49, 3317-3326.
[Nair 2012] Nair, P.M.; Choi, J. Characterization and transcriptional regulation of thioredoxin reductase 1 on exposure to oxidative stress inducing environmental pollutants in Chironomus riparius (2012), Comp. Biochem. Physiol. B, 161, 134-139.
[Rackham 2011] Rackham, O.; Shearwood, A.M.; Thyer, R.; McNamara, E.; Davies, S.M.; Callus, B.A.; Miranda-Vizuete, A.; Berners-Price, S.J.; Cheng, Q.; Arner, E.S.; Filipovska, A. Substrate and inhibitor specificities differ between human cytosolic and mitochondrial thioredoxin reductases: Implications for development of specific inhibitors (2011), Free Radic. Biol. Med., 50, 689-699.
[Qin 2015] Qin, H.; Liang, W.; Xu, Z.; Ye, F.; Li, X.; Zhong, L. Mechanistic insights into the inhibitory effects of palmitoylation on cytosolic thioredoxin reductase and thioredoxin (2015), Biochimie, 110, 25-35 .
[Lu 2013] Lu, J.; Vlamis-Gardikas, A.; Kandasamy, K.; Zhao, R.; Gustafsson, T.; Engstrand, L.; Hoffner, S.; Engman, L.; Holmgren, A. Inhibition of bacterial thioredoxin reductase An antibiotic mechanism targeting bacteria lacking glutathione (2013), FASEB J., 27, 1394-1403 .
[Sasoni 2016] Sasoni, N.; Iglesias, A.A.; Guerrero, S.A.; Arias, D.G. Functional thioredoxin reductase from pathogenic and free-living Leptospira spp. (2016), Free Radic. Biol. Med., 97, 1-13 .
[Wang 2013] Wang, P.; Wu, Y.; Li, X.; Ma, X.; Zhong, L. Thioredoxin and thioredoxin reductase control tissue factor activity by thiol redox-dependent mechanism (2013), J. Biol. Chem., 288, 3346-3358 .
[Ren 2018] Ren, X.; Zou, L.; Lu, J.; Holmgren, A. Selenocysteine in mammalian thioredoxin reductase and application of ebselen as a therapeutic (2018), Free Radic. Biol. Med., 127, 238-247 .
[Cao 2020] Cao, X.; Lilla, S.; Cao, Z.; Pringle, M.A.; Oka, O.B.V.; Robinson, P.J.; Szmaja, T.; van Lith, M.; Zanivan, S.; Bulleid, N.J. The mammalian cytosolic thioredoxin reductase pathway acts via a membrane protein to reduce ER-localised proteins (2020), J. Cell Sci., 133, jcs241976 .
[Mikheyeva 2019] Mikheyeva, I.; Thomas, J.; Kolar, S.; Corvaglia, A.; Gaia, N.; Leo, S.; Francois, P.; Liu, G.; Rawat, M.; Cheung, A. YpdA, a putative bacillithiol disulfide reductase, contributes to cellular redox homeostasis and virulence in Staphylococcus aureus (2019), Mol. Microbiol., 111, 1039-1056 .
[Kameritsch 2021] Kameritsch, P.; Singer, M.; Nuernbergk, C.; Rios, N.; Reyes, A.M.; Schmidt, K.; Kirsch, J.; Schneider, H.; Mueller, S.; Pogoda, K.; Cui, R.; Kirchner, T.; de Wit, C.; Lange-Sperandio, B.; Pohl, U.; Conrad, M.; Radi, R.; Beck, H. The mitochondrial thioredoxin reductase system (TrxR2) in vascular endothelium controls peroxynitrite levels and tissue integrity (2021), Proc. Natl. Acad. Sci. USA, 118, e1921828118 .